# folE to mtrB operon

Organism: Bacillus subtilis 168
Source: SubtiWiki

Genes in order:
1. folE (BSU_22780): GTP cyclohydrolase IA
2. mtrB (BSU_22770): tryptophan operon RNA-binding attenuation protein (TRAP)

Sigma factor: sigA
